Organism: Mus musculus
Source: PhosphoSitePlus regulatory sites

Modified sites with a known effect (1):
- S203 phosphorylation: YFAKALEsPERPFLA | domain PGK | process: signaling pathway regulation | note: regulates the Keap1-Nrf2 signaling pathway | PMID 36963288

Protein: Pgk1 (phosphoglycerate kinase 1)
Protein type: Carbohydrate Metabolism - glycolysis and gluconeogenesis; EC 2.7.2.3; KINASE; Kinase, other
UniProt: P09411
